Glycine biosynthesis in Actinobacillus succinogenes (strain ATCC 55618 / DSM 22257 / CCUG 43843 / 130Z)

Class: Amino-acid biosynthesis

Sub-pathway: glycine from L-serine
Step 1 of 1: Serine hydroxymethyltransferase, gene glyA (Asuc_1360), UniProt A6VP23, EC 2.1.2.1
  (6R)-5,10-methylene-5,6,7,8-tetrahydrofolate + glycine + H2O = (6S)-5,6,7,8-tetrahydrofolate + L-serine [RHEA:15481]
  Cofactors: pyridoxal 5'-phosphate
  Location: Cytoplasm
  Evidence for the pathway: by sequence model
